Organism: Homo sapiens
Source: PhosphoSitePlus regulatory sites

Modified sites with a known effect (4):
- Y34 phosphorylation: FAAKMPRyRGAALAR | domain BAR_3 | function: intracellular localization; protein conformation; enzymatic activity, induced | process: cell motility, induced; cytoskeletal reorganization; signaling pathway regulation | note: EGF signaling pathway | PMID 23776207
- K311 acetylation: EKVGFLYkKSDGIRR | function: intracellular localization | process: carcinogenesis, induced; cell motility, induced | PMID 30395269
- T545 phosphorylation: HRFARRCtPEPQRLW | function: molecular association, regulation; intracellular localization | protein binding: DDEFL1 (induced) | note: tubulovesicle and relocation of H,K-ATPase to the apical plasma membrane | PMID 28808054
- Y733 phosphorylation: LDISNKTyETVASLG | function: molecular association, regulation | process: endocytosis, induced; cell motility, inhibited | protein binding: GRB2 (induced) | note: promotes recycling of ITGB1, inhibits cell spreading | PMID 22027826

Protein: ASAP3 (ArfGAP with SH3 domain, ankyrin repeat and PH domain 3)
Protein type: GAP; GAP, ARF; Motility/polarity/chemotaxis
UniProt: Q8TDY4
